Pathway figure: Cancer Cell Death: Therapeutic Implications for Pancreatic Ductal Adenocarcinoma
Paper: Mechanisms of Cancer Cell Death: Therapeutic Implications for Pancreatic Ductal Adenocarcinoma. Hannah Pook, et al. Cancers (Basel). 2021 Oct;13(19):4834. PMC8508208, F4
Possible Homo sapiens genes, matched automatically to the figure's text: TAM, OSM, TGFB1, ISG15, NODAL, SHH, MTOR

Caption: Pathways promoting cellular plasticity in PCSCs. Top left: Immune cells are known to play an important role in CSC plasticity, with the production of B-cell activating factor (BAFF) by infiltrating B lymphocytes inducing EMT and enhancing the motility of pancreatic epithelial cells. Tumour-associated macrophages (TAMs) secrete the immune modulatory peptide LL-37, which enhances stemness and sphere formation. The secretion of Nodal/Activin and TGFβ-1 by CSCs stimulates further LL-37 secretion to generate a positive feedback loop. TAMs also secrete interferon-stimulated gene 15 (ISG-15), which enhances CSC self-renewal, pluripotency, and invasion. Bottom left: The tumour microenvironment (TME) influences CSC emergence, with the addition of TME cytokines to tumour cells resulting in the acquisition of stem cell characteristics. Transforming growth factor beta (TGFβ), interleukin 6 (IL-6), and oncostatin (OSM) all induce mesenchymal/CSC properties. Pancreatic stellate cells (PaSCs) are known to induce CSC properties in neighbouring cells, which could be mediated in part by the production of TGFβ. Right: Multiple signalling pathways evoke plasticity, including mTOR, sonic hedgehog (Shh), Notch, Wnt, and Stat. Family with Sequence Similarity 83 (FAM83) proteins have been shown to drive cellular transformation, with FAM83A driving PDAC cell survival via the MEK/ERK signalling pathway.
